Glucose (part 8 of 16)
Mus musculus, Comparative Toxicogenomics Database, MeSH D005947

- [lard co-treated with Cholesterol, Dietary co-treated with Dietary Sucrose co-treated with Fructose co-treated with Glucose] results in increased expression of MMP19 mRNA (PMID 37567420)
- Glucose results in decreased expression of and results in decreased activity of MMP2 protein (PMID 29266779)
- Resveratrol inhibits the reaction [Glucose results in increased activity of MMP2 protein] (PMID 24659233)
- Valsartan inhibits the reaction [Glucose results in decreased expression of and results in decreased activity of MMP2 protein] (PMID 29266779)
- [lard co-treated with Cholesterol, Dietary co-treated with Dietary Sucrose co-treated with Fructose co-treated with Glucose co-treated with Glyphosate] results in increased expression of MMP25 mRNA (PMID 37567420)
- [lard co-treated with Cholesterol, Dietary co-treated with Dietary Sucrose co-treated with Fructose co-treated with Glucose] results in increased expression of MMP7 mRNA (PMID 37567420)
- [Glucose co-treated with Particulate Matter] results in increased expression of and results in increased secretion of MMP9 protein (PMID 37919797)
- Glucose promotes the reaction [Particulate Matter results in increased expression of MMP9 mRNA] (PMID 37919797)
- [Oxygen deficiency co-treated with Glucose deficiency] results in increased expression of MMP9 mRNA (PMID 24682241)
- [Oxygen deficiency co-treated with Glucose deficiency] results in increased expression of MMP9 protein (PMID 24682241)
- [Resveratrol co-treated with Glucose] results in decreased activity of MMP9 protein (PMID 24659233)
- Resveratrol inhibits the reaction [[Oxygen deficiency co-treated with Glucose deficiency] results in increased expression of MMP9 mRNA] (PMID 24682241)
- Resveratrol inhibits the reaction [[Oxygen deficiency co-treated with Glucose deficiency] results in increased expression of MMP9 protein] (PMID 24682241)
- U 0126 inhibits the reaction [[Oxygen deficiency co-treated with Glucose deficiency] results in increased expression of MMP9 mRNA] (PMID 24682241)
- U 0126 inhibits the reaction [[Oxygen deficiency co-treated with Glucose deficiency] results in increased expression of MMP9 protein] (PMID 24682241)
- [lard co-treated with Cholesterol, Dietary co-treated with Dietary Sucrose co-treated with Fructose co-treated with Glucose] results in increased expression of MOGAT2 mRNA (PMID 37567420)
- [lard co-treated with Cholesterol, Dietary co-treated with Dietary Sucrose co-treated with Fructose co-treated with Glucose] results in decreased expression of MPV17L mRNA (PMID 37567420)
- [lard co-treated with Cholesterol, Dietary co-treated with Dietary Sucrose co-treated with Fructose co-treated with Glucose] results in increased expression of MRAP mRNA (PMID 37567420)
- [lard co-treated with Cholesterol, Dietary co-treated with Dietary Sucrose co-treated with Fructose co-treated with Glucose co-treated with Herbicides] results in decreased expression of MRO mRNA (PMID 37567420)
- [lard co-treated with Cholesterol, Dietary co-treated with Dietary Sucrose co-treated with Fructose co-treated with Glucose] results in decreased expression of MRO mRNA (PMID 37567420)
- [lard co-treated with Cholesterol, Dietary co-treated with Dietary Sucrose co-treated with Fructose co-treated with Glucose co-treated with Glyphosate] results in decreased expression of MS4A1 mRNA (PMID 37567420)
- [lard co-treated with Cholesterol, Dietary co-treated with Dietary Sucrose co-treated with Fructose co-treated with Glucose] results in increased expression of MS4A1 mRNA (PMID 37567420)
- [lard co-treated with Cholesterol, Dietary co-treated with Dietary Sucrose co-treated with Fructose co-treated with Glucose co-treated with Glyphosate] results in increased expression of MS4A4D mRNA (PMID 37567420)
- [lard co-treated with Cholesterol, Dietary co-treated with Dietary Sucrose co-treated with Fructose co-treated with Glucose co-treated with Glyphosate] results in increased expression of MS4A6C mRNA (PMID 37567420)
- [lard co-treated with Cholesterol, Dietary co-treated with Dietary Sucrose co-treated with Fructose co-treated with Glucose] results in increased expression of MS4A6D mRNA (PMID 37567420)
- [lard co-treated with Cholesterol, Dietary co-treated with Dietary Sucrose co-treated with Fructose co-treated with Glucose] results in decreased expression of MSH4 mRNA (PMID 37567420)
- [lard co-treated with Cholesterol, Dietary co-treated with Dietary Sucrose co-treated with Fructose co-treated with Glucose co-treated with Glyphosate] results in increased expression of MSR1 mRNA (PMID 37567420)
- [lard co-treated with Cholesterol, Dietary co-treated with Dietary Sucrose co-treated with Fructose co-treated with Glucose co-treated with 2,4-Dichlorophenoxyacetic Acid] results in increased expression of MTHFD2 mRNA (PMID 37567420)
- gastrodin inhibits the reaction [Glucose results in decreased phosphorylation of MTOR protein] (PMID 33764184)
- HU 308 inhibits the reaction [Glucose results in increased phosphorylation of MTOR protein] (PMID 30459625)
- MTOR gene mutant form results in decreased uptake of Glucose (PMID 29384525)
- Resveratrol inhibits the reaction [Glucose results in increased activity of MTOR protein] (PMID 19765649)
- [lard co-treated with Cholesterol, Dietary co-treated with Dietary Sucrose co-treated with Fructose co-treated with Glucose] results in decreased expression of MUC16 mRNA (PMID 37567420)
- [lard co-treated with Cholesterol, Dietary co-treated with Dietary Sucrose co-treated with Fructose co-treated with Glucose co-treated with Herbicides] results in increased expression of MUC19 mRNA (PMID 37567420)
- [lard co-treated with Cholesterol, Dietary co-treated with Dietary Sucrose co-treated with Fructose co-treated with Glucose] results in increased expression of MUCL2 mRNA (PMID 37567420)
- [lard co-treated with Cholesterol, Dietary co-treated with Dietary Sucrose co-treated with Fructose co-treated with Glucose co-treated with Glyphosate] results in increased expression of MX1 mRNA (PMID 37567420)
- [lard co-treated with Cholesterol, Dietary co-treated with Dietary Sucrose co-treated with Fructose co-treated with Glucose co-treated with Glyphosate] results in increased expression of MX2 mRNA (PMID 37567420)
- Glucose promotes the reaction [MXD1 protein binds to TUG1 promoter] (PMID 32467232)
- MYC protein affects the reaction [Tetrachlorodibenzodioxin results in decreased uptake of Glucose] (PMID 11990355)
- [lard co-treated with Cholesterol, Dietary co-treated with Dietary Sucrose co-treated with Fructose co-treated with Glucose] results in decreased expression of MYH1 mRNA (PMID 37567420)
- [lard co-treated with Cholesterol, Dietary co-treated with Dietary Sucrose co-treated with Fructose co-treated with Glucose] results in increased expression of MYH15 mRNA (PMID 37567420)
- MYH2 protein affects the reaction [SLC2A4 protein results in increased uptake of Glucose] (PMID 18773891)
- ML 7 inhibits the reaction [MYLK protein results in increased uptake of Glucose] (PMID 18773891)
- ML 9 inhibits the reaction [MYLK protein results in increased uptake of Glucose] (PMID 18773891)
- MYLK protein results in increased uptake of Glucose (PMID 18773891)
- [lard co-treated with Cholesterol, Dietary co-treated with Dietary Sucrose co-treated with Fructose co-treated with Glucose] results in decreased expression of MYO5A mRNA (PMID 37567420)
- fucoxanthin inhibits the reaction [Glucose results in decreased expression of MYO7B mRNA] (PMID 33448797)
- [lard co-treated with Cholesterol, Dietary co-treated with Dietary Sucrose co-treated with Fructose co-treated with Glucose] results in decreased expression of MYOM3 mRNA (PMID 37567420)
- [lard co-treated with Cholesterol, Dietary co-treated with Dietary Sucrose co-treated with Fructose co-treated with Glucose co-treated with Herbicides] results in increased expression of NAIP3-PS1 mRNA (PMID 37567420)
- [lard co-treated with Cholesterol, Dietary co-treated with Dietary Sucrose co-treated with Fructose co-treated with Glucose] results in decreased expression of NALCN mRNA (PMID 37567420)
- [lard co-treated with Cholesterol, Dietary co-treated with Dietary Sucrose co-treated with Fructose co-treated with Glucose co-treated with 2,4-Dichlorophenoxyacetic Acid] results in decreased expression of NANP mRNA (PMID 37567420)
- [lard co-treated with Cholesterol, Dietary co-treated with Dietary Sucrose co-treated with Fructose co-treated with Glucose co-treated with Glyphosate] results in increased expression of NCAPG mRNA (PMID 37567420)
- [lard co-treated with Cholesterol, Dietary co-treated with Dietary Sucrose co-treated with Fructose co-treated with Glucose co-treated with Glyphosate] results in increased expression of NCF1 mRNA (PMID 37567420)
- [lard co-treated with Cholesterol, Dietary co-treated with Dietary Sucrose co-treated with Fructose co-treated with Glucose] results in increased expression of NCF4 mRNA (PMID 37567420)
- [lard co-treated with Cholesterol, Dietary co-treated with Dietary Sucrose co-treated with Fructose co-treated with Glucose co-treated with Glyphosate] results in increased expression of NCR1 mRNA (PMID 37567420)
- [lard co-treated with Cholesterol, Dietary co-treated with Dietary Sucrose co-treated with Fructose co-treated with Glucose] results in decreased expression of NEK2 mRNA (PMID 37567420)
- [lard co-treated with Cholesterol, Dietary co-treated with Dietary Sucrose co-treated with Fructose co-treated with Glucose co-treated with Glyphosate] results in increased expression of NFE2 mRNA (PMID 37567420)
- 2-(1,3-benzodioxol-5-yl)-N-(5-methyl-4-(1-(2-methylbenzoyl)-2,3-dihydroindol-5-yl)-1,3-thiazol-2-yl)acetamide inhibits the reaction [Isoflurane inhibits the reaction [[Glucose deficiency co-treated with Oxygen deficiency] results in decreased expression of NFE2L2 mRNA]] (PMID 33508982)
- 2-(1,3-benzodioxol-5-yl)-N-(5-methyl-4-(1-(2-methylbenzoyl)-2,3-dihydroindol-5-yl)-1,3-thiazol-2-yl)acetamide inhibits the reaction [Isoflurane inhibits the reaction [[Glucose deficiency co-treated with Oxygen deficiency] results in decreased expression of NFE2L2 protein]] (PMID 33508982)
- 2-(1,3-benzodioxol-5-yl)-N-(5-methyl-4-(1-(2-methylbenzoyl)-2,3-dihydroindol-5-yl)-1,3-thiazol-2-yl)acetamide promotes the reaction [[Glucose deficiency co-treated with Oxygen deficiency] results in decreased expression of NFE2L2 mRNA] (PMID 33508982)
- 2-(1,3-benzodioxol-5-yl)-N-(5-methyl-4-(1-(2-methylbenzoyl)-2,3-dihydroindol-5-yl)-1,3-thiazol-2-yl)acetamide promotes the reaction [[Glucose deficiency co-treated with Oxygen deficiency] results in decreased expression of NFE2L2 protein] (PMID 33508982)
- 2-(4-morpholinyl)-8-phenyl-4H-1-benzopyran-4-one affects the reaction [SMARCA4A protein affects the reaction [Glucose affects the localization of NFE2L2 protein]] (PMID 33270355)
- 4-benzyl-2-methyl-1,2,4-thiadiazolidine-3,5-dione inhibits the reaction [[Glucose co-treated with gastrodin] affects the localization of NFE2L2 protein] (PMID 33764184)
- [Glucose co-treated with gastrodin] affects the localization of NFE2L2 protein (PMID 33764184)
- [Glucose deficiency co-treated with Oxygen deficiency] results in decreased expression of NFE2L2 mRNA (PMID 33508982)
- [Glucose deficiency co-treated with Oxygen deficiency] results in decreased expression of NFE2L2 protein (PMID 33508982)
- Isoflurane inhibits the reaction [2-(1,3-benzodioxol-5-yl)-N-(5-methyl-4-(1-(2-methylbenzoyl)-2,3-dihydroindol-5-yl)-1,3-thiazol-2-yl)acetamide promotes the reaction [[Glucose deficiency co-treated with Oxygen deficiency] results in decreased expression of NFE2L2 mRNA]] (PMID 33508982)
- Isoflurane inhibits the reaction [2-(1,3-benzodioxol-5-yl)-N-(5-methyl-4-(1-(2-methylbenzoyl)-2,3-dihydroindol-5-yl)-1,3-thiazol-2-yl)acetamide promotes the reaction [[Glucose deficiency co-treated with Oxygen deficiency] results in decreased expression of NFE2L2 protein]] (PMID 33508982)
- Isoflurane inhibits the reaction [[Glucose deficiency co-treated with Oxygen deficiency] results in decreased expression of NFE2L2 mRNA] (PMID 33508982)
- Isoflurane inhibits the reaction [[Glucose deficiency co-treated with Oxygen deficiency] results in decreased expression of NFE2L2 protein] (PMID 33508982)
- NFE2L2 protein affects the susceptibility to Glucose (PMID 20086057)
- [NFE2L2 protein binds to TXNIP promoter] inhibits the reaction [Glucose results in increased expression of TXNIP mRNA] (PMID 22869588)
- NFE2L2 protein inhibits the reaction [Glucose results in increased expression of TXNIP mRNA] (PMID 22869588)
- [NFE2L2 protein mutant form co-treated with Streptozocin] results in increased abundance of Glucose (PMID 20086057)
- SMARCA4A protein affects the reaction [Glucose affects the localization of NFE2L2 protein] (PMID 33270355)
- Glucose results in increased activity of and affects the localization of NFKB1 protein (PMID 17065336)
- INO 1001 inhibits the reaction [Glucose results in increased activity of and affects the localization of NFKB1 protein] (PMID 17065336)
- NFKB1 protein inhibits the reaction [SOD1 protein promotes the reaction [[Oxygen deficiency co-treated with Glucose deficiency] results in increased expression of PTGS2 protein]] (PMID 16395278)
- [Oxygen deficiency co-treated with Glucose deficiency] results in increased expression of NFKB1 protein (PMID 16395278)
- SOD1 protein inhibits the reaction [[Oxygen deficiency co-treated with Glucose deficiency] results in increased expression of and results in increased activity of NFKB1 protein] (PMID 16395278)
- acetovanillone inhibits the reaction [Glucose results in increased phosphorylation of NFKBIA protein] (PMID 17065336)
- INO 1001 inhibits the reaction [Glucose results in increased phosphorylation of NFKBIA protein] (PMID 17065336)
- N-(oxo-5,6-dihydrophenanthridin-2-yl)-N,N-dimethylacetamide hydrochloride inhibits the reaction [Glucose results in increased phosphorylation of NFKBIA protein] (PMID 17065336)
- [Oxygen deficiency co-treated with Glucose deficiency] results in increased degradation of NFKBIA protein (PMID 21925195)
- [Oxygen deficiency co-treated with Glucose deficiency] results in increased phosphorylation of and results in increased degradation of NFKBIA protein (PMID 16395278)
- Prodigiosin inhibits the reaction [[Oxygen deficiency co-treated with Glucose deficiency] results in increased degradation of NFKBIA protein] (PMID 21925195)
- prolinedithiocarbamate inhibits the reaction [[Oxygen deficiency co-treated with Glucose deficiency] results in increased degradation of NFKBIA protein] (PMID 21925195)
- [Ribose co-treated with Glucose] results in increased phosphorylation of NFKBIA protein (PMID 30101366)
- [lard co-treated with Cholesterol, Dietary co-treated with Dietary Sucrose co-treated with Fructose co-treated with Glucose co-treated with Glyphosate] results in increased expression of NFKBID mRNA (PMID 37567420)
- fucoxanthin inhibits the reaction [Glucose results in decreased expression of NKD2 mRNA] (PMID 33448797)
- [lard co-treated with Cholesterol, Dietary co-treated with Dietary Sucrose co-treated with Fructose co-treated with Glucose co-treated with Glyphosate] results in increased expression of NKG7 mRNA (PMID 37567420)
- [lard co-treated with Cholesterol, Dietary co-treated with Dietary Sucrose co-treated with Fructose co-treated with Glucose co-treated with Herbicides] results in increased expression of NKPD1 mRNA (PMID 37567420)
- [lard co-treated with Cholesterol, Dietary co-treated with Dietary Sucrose co-treated with Fructose co-treated with Glucose co-treated with Glyphosate] results in increased expression of NLRC5 mRNA (PMID 37567420)
- diphenyleneiodonium inhibits the reaction [Glucose promotes the reaction [Particulate Matter results in increased expression of NLRP3 protein]] (PMID 37919797)
- Glucose promotes the reaction [Particulate Matter results in increased expression of NLRP3 mRNA] (PMID 37919797)
- Glucose promotes the reaction [Particulate Matter results in increased expression of NLRP3 protein] (PMID 37919797)
- imeglimin inhibits the reaction [Glucose results in increased expression of NLRP3 protein] (PMID 38334676)
- NLRP3 protein promotes the reaction [Glucose results in decreased expression of TJP1 protein] (PMID 27783111)
- NLRP3 protein promotes the reaction [Glucose results in decreased expression of TJP2 protein] (PMID 27783111)
- NLRP3 protein results in increased susceptibility to Glucose (PMID 27783111)
- [lard co-treated with Cholesterol, Dietary co-treated with Dietary Sucrose co-treated with Fructose co-treated with Glucose] results in decreased expression of NLRP4F mRNA (PMID 37567420)
- [lard co-treated with Cholesterol, Dietary co-treated with Dietary Sucrose co-treated with Fructose co-treated with Glucose co-treated with 2,4-Dichlorophenoxyacetic Acid] results in decreased expression of NOBOX mRNA (PMID 37567420)
- [lard co-treated with Cholesterol, Dietary co-treated with Dietary Sucrose co-treated with Fructose co-treated with Glucose co-treated with Herbicides] results in decreased expression of NOG mRNA (PMID 37567420)
- NONO gene mutant form affects the metabolism of Glucose (PMID 29358041)
- 3-((6-(2-methoxyphenyl)pyrimidin-4-yl)amino)phenyl)methane sulfonamide inhibits the reaction [Glucose results in increased expression of NOS2 mRNA] (PMID 33631230)
- [Glucose co-treated with lipopolysaccharide, Escherichia coli O111 B4] results in increased expression of NOS2 protein (PMID 29753610)
- [Oxygen deficiency co-treated with Glucose deficiency] results in increased expression of NOS2 protein (PMID 21925195)
- Prodigiosin inhibits the reaction [[Oxygen deficiency co-treated with Glucose deficiency] results in increased expression of NOS2 protein] (PMID 21925195)
- prolinedithiocarbamate inhibits the reaction [[Oxygen deficiency co-treated with Glucose deficiency] results in increased expression of NOS2 protein] (PMID 21925195)
- Silymarin inhibits the reaction [[Glucose co-treated with lipopolysaccharide, Escherichia coli O111 B4] results in increased expression of NOS2 protein] (PMID 29753610)
- Glucose results in decreased expression of and results in decreased phosphorylation of NOS3 protein (PMID 18483403)
- pimagedine inhibits the reaction [Glucose results in decreased expression of and results in decreased phosphorylation of NOS3 protein] (PMID 18483403)
- Glucose results in increased expression of and results in increased activity of NOX1 protein (PMID 23731528)
- Resveratrol inhibits the reaction [Glucose results in increased expression of and results in increased activity of NOX1 protein] (PMID 23731528)
- Resveratrol inhibits the reaction [Glucose results in increased expression of NOX1 mRNA] (PMID 23731528)
- Oxamic Acid inhibits the reaction [Glucose results in decreased expression of NPHS1 protein] (PMID 39922521)
- Rotenone promotes the reaction [Glucose results in decreased expression of NPHS1 protein] (PMID 39922521)
- [lard co-treated with Cholesterol, Dietary co-treated with Dietary Sucrose co-treated with Fructose co-treated with Glucose] results in decreased expression of NPY mRNA (PMID 37567420)
- [lard co-treated with Cholesterol, Dietary co-treated with Dietary Sucrose co-treated with Fructose co-treated with Glucose] results in increased expression of NPY6R mRNA (PMID 37567420)
- 2-(4-morpholinyl)-8-phenyl-4H-1-benzopyran-4-one inhibits the reaction [SMARCA4A protein promotes the reaction [Glucose results in increased expression of NQO1 protein]] (PMID 33270355)
- NQO1 gene mutant form promotes the reaction [Glucose results in increased chemical synthesis of Hydrogen Peroxide] (PMID 27558805)
- [Oxygen deficiency co-treated with Glucose deficiency] results in increased expression of NQO1 mRNA (PMID 29457851)
- SMARCA4A protein promotes the reaction [Glucose results in increased expression of NQO1 protein] (PMID 33270355)
- morroniside inhibits the reaction [Glucose results in decreased expression of NR1H2 mRNA] (PMID 34485530)
- morroniside inhibits the reaction [Glucose results in decreased expression of NR1H2 protein] (PMID 34485530)
- NR3C1 protein affects the metabolism of and affects the abundance of Glucose (PMID 15919808)
- [imeglimin co-treated with Glucose] results in increased expression of NR4A2 mRNA (PMID 34588186)
- fucoxanthin inhibits the reaction [Glucose results in decreased expression of NRBP2 mRNA] (PMID 33448797)
- [lard co-treated with Cholesterol, Dietary co-treated with Dietary Sucrose co-treated with Fructose co-treated with Glucose co-treated with 2,4-Dichlorophenoxyacetic Acid] results in increased expression of NRG1 mRNA (PMID 37567420)
- [lard co-treated with Cholesterol, Dietary co-treated with Dietary Sucrose co-treated with Fructose co-treated with Glucose co-treated with Herbicides] results in decreased expression of NRON mRNA (PMID 37567420)
- [lard co-treated with Cholesterol, Dietary co-treated with Dietary Sucrose co-treated with Fructose co-treated with Glucose co-treated with 2,4-Dichlorophenoxyacetic Acid] results in increased expression of NT5C1A mRNA (PMID 37567420)
- [lard co-treated with Cholesterol, Dietary co-treated with Dietary Sucrose co-treated with Fructose co-treated with Glucose] results in decreased expression of NT5DC2 mRNA (PMID 37567420)
- fucoxanthin inhibits the reaction [Glucose results in increased expression of NTM mRNA] (PMID 33448797)
- [lard co-treated with Cholesterol, Dietary co-treated with Dietary Sucrose co-treated with Fructose co-treated with Glucose co-treated with 2,4-Dichlorophenoxyacetic Acid] results in increased expression of NTM mRNA (PMID 37567420)
- [lard co-treated with Cholesterol, Dietary co-treated with Dietary Sucrose co-treated with Fructose co-treated with Glucose] results in decreased expression of NTM mRNA (PMID 37567420)
- [lard co-treated with Cholesterol, Dietary co-treated with Dietary Sucrose co-treated with Fructose co-treated with Glucose] results in decreased expression of NUDT8 mRNA (PMID 37567420)
- [lard co-treated with Cholesterol, Dietary co-treated with Dietary Sucrose co-treated with Fructose co-treated with Glucose co-treated with Glyphosate] results in increased expression of NUF2 mRNA (PMID 37567420)
- [lard co-treated with Cholesterol, Dietary co-treated with Dietary Sucrose co-treated with Fructose co-treated with Glucose] results in increased expression of NXNL1 mRNA (PMID 37567420)
- [lard co-treated with Cholesterol, Dietary co-treated with Dietary Sucrose co-treated with Fructose co-treated with Glucose] results in decreased expression of NXPE3 mRNA (PMID 37567420)
- fucoxanthin inhibits the reaction [Glucose results in decreased expression of NXPE4 mRNA] (PMID 33448797)
- [lard co-treated with Cholesterol, Dietary co-treated with Dietary Sucrose co-treated with Fructose co-treated with Glucose co-treated with 2,4-Dichlorophenoxyacetic Acid] results in decreased expression of NXPH4 mRNA (PMID 37567420)
- [lard co-treated with Cholesterol, Dietary co-treated with Dietary Sucrose co-treated with Fructose co-treated with Glucose co-treated with Glyphosate] results in increased expression of OAS1A mRNA (PMID 37567420)
- [lard co-treated with Cholesterol, Dietary co-treated with Dietary Sucrose co-treated with Fructose co-treated with Glucose] results in increased expression of OAS1G mRNA (PMID 37567420)
- [lard co-treated with Cholesterol, Dietary co-treated with Dietary Sucrose co-treated with Fructose co-treated with Glucose] results in increased expression of OAS2 mRNA (PMID 37567420)
- fucoxanthin inhibits the reaction [Glucose results in increased expression of OAS3 mRNA] (PMID 33448797)
- [lard co-treated with Cholesterol, Dietary co-treated with Dietary Sucrose co-treated with Fructose co-treated with Glucose co-treated with Glyphosate] results in increased expression of OASL1 mRNA (PMID 37567420)
- [lard co-treated with Cholesterol, Dietary co-treated with Dietary Sucrose co-treated with Fructose co-treated with Glucose co-treated with Glyphosate] results in decreased expression of OBSCN mRNA (PMID 37567420)
- [lard co-treated with Cholesterol, Dietary co-treated with Dietary Sucrose co-treated with Fructose co-treated with Glucose] results in increased expression of OBSCN mRNA (PMID 37567420)
- [lard co-treated with Cholesterol, Dietary co-treated with Dietary Sucrose co-treated with Fructose co-treated with Glucose] results in decreased expression of OLFML1 mRNA (PMID 37567420)
- fucoxanthin inhibits the reaction [Glucose results in decreased expression of OR1O4 mRNA] (PMID 33448797)
- [lard co-treated with Cholesterol, Dietary co-treated with Dietary Sucrose co-treated with Fructose co-treated with Glucose co-treated with 2,4-Dichlorophenoxyacetic Acid] results in decreased expression of OR2Y1F mRNA (PMID 37567420)
- [lard co-treated with Cholesterol, Dietary co-treated with Dietary Sucrose co-treated with Fructose co-treated with Glucose] results in increased expression of OTOP1 mRNA (PMID 37567420)
- [lard co-treated with Cholesterol, Dietary co-treated with Dietary Sucrose co-treated with Fructose co-treated with Glucose] results in increased expression of OVOL3 mRNA (PMID 37567420)
- [lard co-treated with Cholesterol, Dietary co-treated with Dietary Sucrose co-treated with Fructose co-treated with Glucose] results in decreased expression of P2RX2 mRNA (PMID 37567420)
- 3'-O-(4-benzoyl)benzoyladenosine 5'-triphosphate affects the reaction [Glucose results in decreased expression of P2RX7 mRNA] (PMID 31702818)
- 3'-O-(4-benzoyl)benzoyladenosine 5'-triphosphate affects the reaction [Glucose results in decreased expression of P2RX7 protein] (PMID 31702818)
- coomassie Brilliant Blue affects the reaction [Glucose results in decreased expression of P2RX7 mRNA] (PMID 31702818)
- coomassie Brilliant Blue affects the reaction [Glucose results in decreased expression of P2RX7 protein] (PMID 31702818)
- [lard co-treated with Cholesterol, Dietary co-treated with Dietary Sucrose co-treated with Fructose co-treated with Glucose] results in increased expression of P2RY10 mRNA (PMID 37567420)
- [lard co-treated with Cholesterol, Dietary co-treated with Dietary Sucrose co-treated with Fructose co-treated with Glucose] results in decreased expression of PABPC1L mRNA (PMID 37567420)
- fucoxanthin inhibits the reaction [Glucose results in increased expression of PACSIN1 mRNA] (PMID 33448797)
- [lard co-treated with Cholesterol, Dietary co-treated with Dietary Sucrose co-treated with Fructose co-treated with Glucose] results in increased expression of PAPPA2 mRNA (PMID 37567420)
- Glucose deficiency inhibits the reaction [Arsenic Trioxide results in increased expression of PARP1 protein modified form] (PMID 29095437)
- imeglimin inhibits the reaction [Glucose results in increased expression of PARP1 protein] (PMID 38334676)
- [lard co-treated with Cholesterol, Dietary co-treated with Dietary Sucrose co-treated with Fructose co-treated with Glucose co-treated with Glyphosate] results in increased expression of PARP14 mRNA (PMID 37567420)
- alpha-Tocopherol inhibits the reaction [Glucose results in decreased expression of PAX3 mRNA] (PMID 12739027)
- S-ethyl glutathione inhibits the reaction [Glucose results in decreased expression of PAX3 mRNA] (PMID 12739027)
- [lard co-treated with Cholesterol, Dietary co-treated with Dietary Sucrose co-treated with Fructose co-treated with Glucose] results in increased expression of PAX5 mRNA (PMID 37567420)
- [lard co-treated with Cholesterol, Dietary co-treated with Dietary Sucrose co-treated with Fructose co-treated with Glucose co-treated with Glyphosate] results in decreased expression of PAX6 mRNA (PMID 37567420)
- [lard co-treated with Cholesterol, Dietary co-treated with Dietary Sucrose co-treated with Fructose co-treated with Glucose co-treated with Glyphosate] results in increased expression of PBK mRNA (PMID 37567420)
- [lard co-treated with Cholesterol, Dietary co-treated with Dietary Sucrose co-treated with Fructose co-treated with Glucose] results in increased expression of PBX4 mRNA (PMID 37567420)
- [lard co-treated with Cholesterol, Dietary co-treated with Dietary Sucrose co-treated with Fructose co-treated with Glucose co-treated with 2,4-Dichlorophenoxyacetic Acid] results in increased expression of PCDH10 mRNA (PMID 37567420)
- fucoxanthin inhibits the reaction [Glucose results in increased expression of PCDH17 mRNA] (PMID 33448797)
- [lard co-treated with Cholesterol, Dietary co-treated with Dietary Sucrose co-treated with Fructose co-treated with Glucose co-treated with 2,4-Dichlorophenoxyacetic Acid] results in decreased expression of PCDHGA8 mRNA (PMID 37567420)
- fucoxanthin inhibits the reaction [Glucose results in increased expression of PCDHGB6 mRNA] (PMID 33448797)
- [Glucose deficiency co-treated with alpha-Linolenic Acid] results in increased expression of PCK1 mRNA (PMID 8536680)
- [Glucose deficiency co-treated with Clofibrate co-treated with Oleic Acid] results in increased expression of PCK1 mRNA (PMID 8536680)
- [Glucose deficiency co-treated with Clofibrate] results in increased expression of PCK1 mRNA (PMID 8536680)
- [Glucose deficiency co-treated with Docosahexaenoic Acids] results in increased expression of PCK1 mRNA (PMID 8536680)
- [Glucose deficiency co-treated with Linoleic Acid] results in increased expression of PCK1 mRNA (PMID 8536680)
- [Glucose deficiency co-treated with Oleic Acid] results in increased expression of PCK1 mRNA (PMID 8536680)
